# Cytochrome P450 monooxygenase ARMGADRAFT_1018420 (UniProt A0A2H3CZX2, HMDBP12729); also called Melleolide biosynthesis cluster protein ARMGADRAFT_1018420

Organism: Armillaria gallica
EC: 1.-.-.-
Specific function: Cytochrome P450 monooxygenase, part of the gene cluster that mediates the biosynthesis of melleolides, a range of antifungal and phytotoxic polyketide derivatives composed of an orsellinic acid (OA) moiety esterified to various sesquiterpene alcohols (Probable). The first step in melleolides biosynthesis is performed by the delta(6)-protoilludene synthase PRO1 which catalyzes the cyclization of farnesyl diphosphate to protoilludene (PubMed:21148562). The orsellinic acid synthase armB produces OA by condensing acetyl-CoA with 3 malonyl-CoA units in a three-round chain elongation reaction folowed by a C2-C7 ring closure (By similarity). ArmB further catalyzes the trans-esterification of OA to the various sesquiterpene alcohols resulting from the hydroxylation of protoilludene (By similarity). The melleolides cluster also includes 5 cytochrome P450 monooxygenases, 4 NAD(+)-dependent oxidoreductases, one flavin-dependent oxidoreductase, and one O-methyltransferase (By similarity). The cytochrome P450 monooxygenases may be involved in protoilludene hydroxylation to elaborate melleolides with multiple alcohol groups, such as melleolide D, which carries alcohol functionalities at C-4, C-5, C-10, and C-13 (By similarity). The role of the NAD(+)-dependent enzymes remains unknown (By similarity). Numerous melleolides, including arnamial, show 5'-O-methylation of the aromatic moiety which may be catalyzed by the methyltransferase encoded in the cluster (By similarity). The flavin-dependent oxidoreductase might represent the dehydrogenase yielding the aldehyde in position 1 of arnamial and other melleolides (By similarity). Finally, several halogenase localized outside of the cluster, are able to catalyze the transfer of a single chlorine atom to the melleolide backbone, resulting in a 6'-chloromelleolide product (By similarity).
Domains: p450 (PF00067)

## Associated metabolites
Chlorine atom

## Gene Ontology
Cellular component: integral to membrane
Molecular function: iron ion binding; monooxygenase activity; heme binding; oxidoreductase activity, acting on paired donors, with incorporation or reduction of molecular oxygen

## References
PMID 29085064, PMID 21376582, PMID 23864890, PMID 26952552, PMID 27592257, PMID 29614282, PMID 31488037, PMID 21148562, PMID 25746621, PMID 30963893, PMID 31746694